Underlying mechanism for the renoprotective effect of salvianolic acid B (SAB)
Attenuation of renal ischemic reperfusion injury by salvianolic acid B via suppressing oxidative stress and inflammation through PI3K/Akt signaling pathway. Z.G. Ma, et al. Braz J Med Biol Res. 2017;50(6):e5954. PMC5479385, F4

Underlying mechanism for the renoprotective effect of salvianolic acid B (SAB). RIRI: renal ischemic reperfusion injury; PI3K: phosphatidylinositol 3-kinase; pAkt: phosphorylated Akt; SOD: superoxide dismutase; GSH: glutathione contents; CAT: catalase; MPO: myeloperoxidase; p65: nuclear factor p65 subunit; IL-1β: interleukin 1β; IL-6: interleukin 6; TNF-α: tumor necrotic factor α.

Candidate Homo sapiens genes, from OCR of the figure and alias matching: PIK3R6, PIK3R3, TNF, PIK3CG, MPO, CAT, SOD2, IL6, SH3BP5, SOD3, PIK3CD, PIK3CB, SOD1, PIK3R4, IL18, PIK3R5, PIK3CA
